References for The Prymnesin Pore-forming Molecule (PPM) Family (TC 1.D.289)

Prause, H.C., D. Berk, C. Alves-de-Souza, P.J. Hansen, T.O. Larsen, D. Marko, G.D. Favero, A. Place, and E. Varga. (2024). How relevant are sterols in the mode of action of prymnesins? Aquat Toxicol 276: 107080.